Organism: Saccharomyces cerevisiae S288C
Source: Gene Ontology annotations (SGD)

Targets (1):
- TRM7 (P38238), tRNA methyltransferase TRM7: target of enzyme regulator activity, direct assay, PMID 31586407

Protein: RTT10
Regulator gene: S000006104, tRNA (34-2'-O)-methyltransferase regulator RTT10
